Curated chemical-gene interactions, Comparative Toxicogenomics Database
Organism: Homo sapiens

Interactions in context:
- the compound results in increased activity of [RELA protein binds to NFKB1 protein] (PMID 11390188)

Compound: WR 33278 (MeSH C045611)
